Organism: Homo sapiens
Source: CollecTRI
Content: signed transcription factor to target gene interactions collected from curated and text-mined resources

Activated targets (1):
- NEUROG2 (neurogenin 2): NTNU curated; PMID 21259317

Repressed targets (5):
- AR (androgen receptor): TRRUST; PMID 21454491
- HES1 (hes family bHLH transcription factor 1): ExTRI, NTNU curated; PMID 21259317
- HEY1 (hes related family bHLH transcription factor with YRPW motif 1): GEREDB; PMID 19631204
- HEY2 (hes related family bHLH transcription factor with YRPW motif 2): GEREDB; PMID 19631204
- SMTN (smoothelin): GEREDB; PMID 15987768

Transcription factor: HEYL (hes related family bHLH transcription factor with YRPW motif like)
